MNXR202458: reaction in the MetaNetX namespace

Reaction: AH2 + (E)-sinapaldehyde = (E)-sinapyl alcohol + A
Not balanced or not checked.
Compounds:
- AH2 (MNXM1105763; chebi:17499), H4*, charge 0, SMILES [H][*]([H])([H])[H]
- (E)-sinapaldehyde (MNXM2283; chebi:27949), C11H12O4, charge 0, SMILES COC1=CC(/C=C/C=O)=CC(OC)=C1O
- (E)-sinapyl alcohol (MNXM1368947; chebi:64557), C11H14O4, charge 0, SMILES COC1=CC(/C=C/CO)=CC(OC)=C1O
- A (MNXM35; chebi:13193), H4*, charge 0, SMILES [H][*]([H])([H])[H]

The same reaction in each source database:
- Rhea 76459: (E)-sinapyl alcohol + A = (E)-sinapaldehyde + AH2
